glycerol teichoic acid (n=45), linked, glucose substituted (cpd15669) in ModelSEED biochemistry

formula C461H809N10O484P46R, charge -48, mass 15652.0

Formed in:
- Prenol-45n teichoic acid-glucose substituted + Peptidoglycan polymer (n-1 subunits) <=> H+ + Undecaprenylphosphate + glycerol teichoic acid (n=45), linked, glucose substituted (rxn10195, EC 3.6.3.40)
Consumed in:
- 0.0145 tcam + 0.453 Peptidoglycan polymer (n subunits) + 0.016 glycerol teichoic acid (n=45), linked, unsubstituted + 0.0112 glycerol teichoic acid (n=45), linked, D-ala substituted + 0.00808 glycerol teichoic acid (n=45), linked, glucose substituted <=> Cell wall of B. subtilis + 0.48828 Peptidoglycan polymer (n-1 subunits) (rxn10198)
- 1.25e-05 tcam + 0.000168 Peptidoglycan polymer (n subunits) + 1.99e-05 glycerol teichoic acid (n=45), linked, unsubstituted + 1.44e-05 glycerol teichoic acid (n=45), linked, D-ala substituted + 1.07e-05 glycerol teichoic acid (n=45), linked, glucose substituted + 0.167 Lipoteichoic acid content <=> 0.000213 Peptidoglycan polymer (n-1 subunits) + Gram positive cell wall (rxn11923)